Caption: Autophagy dysfunction in mutant FUS-linked ALS (a) Initiation of autophagy occurs at the ER. Firstly, an omegasome is formed from the ER membrane. The omegasome is characterised by the presence of DFCP1, which is mobilized from the Golgi apparatus. The isolation membrane then forms the omegasome. Additional membrane obtained from Golgi vesicles, containing membrane associated proteins ATG9, TRAPP as well as Rab1, is added to the isolation membrane to form the double layered autophagosome. LC3, a widely used autophagosome marker, is then recruited to the autophagosome membrane. Autophagic receptors p62 and NBR1, which both bind to ubiquitinated proteins and target ubiquitinated protein to autophagosomes, are also recruited to the autophagosome membrane. The autophagosome then fuses with the lysosome to form the autolysosome. In cells expressing mutant FUS, mutant FUS inhibits the formation of the autophagosome, omegasome, and autolysosome. (b) In fALS patients, (1) although autophagosomes do not form as readily in mutant FUS expressing cells, over the course of human disease, eventually functional autophagy is inhibited, leading to the accumulation of autophagosomes (dashed arrow). (2) The lack of autolysosomes may lead to an increase the number of autophagosomes in human patient motor neurons. (3) Another possibility is that the increase in LC3 vesicles in fALS patient motor neurons is due to induction of the non-canonical autophagy pathway (red dotted arrow). mFUS, mutant FUS
Paper: Autophagy dysregulation by mutant fused in sarcoma—implications for amyotrophic lateral sclerosis. K Y Soo, et al. Cell Death Dis. 2015 Oct;6(10):e1945. PMC4632325, F1
Pathway figure: Autophagy dysfunction in mutant FUS-linked ALS (a) Initiation of autophagy occurs at the ER
